EC 1.14.15.32: pentalenene oxygenase

Reaction catalysed:
- pentalenene + 4 reduced [2Fe-2S]-[ferredoxin] + 2 O2 + 4 H(+) = pentalen-13-al + 4 oxidized [2Fe-2S]-[ferredoxin] + 3 H2O
Comments:
- A cytochrome P450 (heme-thiolate) protein found in the bacterium Streptomyces avermitilis.
- The enzyme is involved in the biosynthesis of pentalenolactone and related antibiotics.
- Formerly EC 1.14.13.133.
Class: Oxidoreductases (EC 1.-.-.-) > Acting on paired donors, with incorporation or reduction of molecular oxygen. The oxygen incorporated need not be derived from O2 (EC 1.14.-.-) > With reduced iron-sulfur protein as one donor, and incorporation of one atom of oxygen (EC 1.14.15.-)
Rhea reactions: pentalenene + 4 reduced [2Fe-2S]-[ferredoxin] + 2 O2 + 4 H(+) = pentalen-13-al + 4 oxidized [2Fe-2S]-[ferredoxin] + 3 H2O (RHEA:31699)
Pathways recorded on its proteins:
- Antibiotic biosynthesis; neopentalenolactone biosynthesis (1)

Swiss-Prot proteins (1 in 1 organisms):
- Streptomyces avermitilis (strain ATCC 31267 / DSM 46492 / JCM 5070 / NBRC 14893 / NCIMB 12804 / NRRL 8165 / MA-4680): ptlI (Q82IY3)
